p38alpha inhibitor CMPD1
Homo sapiens, Comparative Toxicogenomics Database, MeSH C492719

Interactions in context:
- p38alpha inhibitor CMPD1 promotes the reaction [sodium arsenite results in increased expression of FOS mRNA] (PMID 12547826)
- p38alpha inhibitor CMPD1 promotes the reaction [sodium arsenite results in increased phosphorylation of MAPK1 protein] (PMID 12547826)
- p38alpha inhibitor CMPD1 promotes the reaction [sodium arsenite results in increased phosphorylation of MAPK3 protein] (PMID 12547826)
